lipopolysaccharide biosynthetic gene cluster from Escherichia coli (MIBiG BGC0000773)

Organism: Escherichia coli (NCBI taxon 562)
Biosynthetic class: saccharide
Locus: AF125322.1
Annotation: completeness unknown, quality questionable.

Compounds
lipopolysaccharide: C205H366N3O117P5, 4897.1470 Da; SMILES CCCCCCCCCCCCCCCC1[C@H](OC([C@H]([C@@H]1OC(=O)CC(CCCCCCCCCCC)O)O)CO[C@H]2[C@H](C([C@@H](C(O2)CO[C@@]3(CC([C@H](C(O3)C(CO)O)O[C@H]4[C@@H](C([C@@H](C(O4)C(CO)O)OP(=O)(O)OP(=O)(O)OCCN)O[C@@H]5[C@@H](C([C@@H](C(O5)C(CO[C@@H]6[C@@H](C([C@](CO6)(C(CO)O)O)O)O)O)OP(=O)(O)O)O[C@@H]7C(C([C@@H](C(O7)CO[C@@H]8C(C([C@H](C(O8)CO)O)O)O)O)O[C@@H]9C(C([C@H](C(O9)CO)O)O)O[C@@H]1C(C([C@@H](C(O1)CO)O[C@@H]1C(C([C@H](C(O1)CO)O)OC1[C@@H](C(C([C@@H](O1)C)O[C@@H]1C(C([C@@H](C(O1)CO)O)O[C@@H]1C(C[C@H](C(O1)C)O)O)O[C@@H]1C(C([C@H](C(O1)CO)O)O)O)O)O)O)O)O[C@@H]1[C@H](C([C@@H](C(O1)CO)O)O)NC(=O)C)O)O)O)O[C@@]1(CC([C@H](C(O1)C(CO)O)O)O[C@@]1(CC([C@H](C(O1)C(CO)O)O)O)C(=O)O)C(=O)O)C(=O)O)OP(=O)(O)O)OC(=O)CC(CCCCCCCCCCC)OC(=O)CCCCCCCCCCCCC)NC(=O)CC(CCCCCCCCCCC)OC(=O)CCCCCCCCCCC)CP(=O)(O)O; database ids pubchem:11970143

Genes, in cluster order
galF (AAC63611.1; 302 aa, + strand): GalF. predicted role: biosynthetic, additional
rmlB (AAC63612.1; 361 aa, + strand): RmlB. predicted role: biosynthetic, additional; domain order NAD_binding_4
rmlD (AAC63613.1; 301 aa, + strand): RmlD. predicted role: biosynthetic, additional; domain order NAD_binding_4
rmlA (AAC63614.1; 293 aa, + strand): RmlA. predicted role: biosynthetic, additional; domains NTP_transf_3
rmlC (AAC63615.1; 183 aa, + strand): RmlC. predicted role: biosynthetic, additional; domains dTDP_sugar_isom
wzx (AAD44153.1; 476 aa, + strand): Wzx. predicted role: biosynthetic, additional; domains Polysacc_synt
vioA (AAD44154.1; 371 aa, + strand): VioA. predicted role: biosynthetic, additional; domain order Aminotran_1_2
vioB (AAD44155.1; 192 aa, + strand): VioB
wbbA (AAD44156.1; 248 aa, + strand): WbbA
wbbB (AAD44157.1; 220 aa, + strand): WbbB
wzy (AAD44158.1; 383 aa, + strand): Wzy
wbbC (AAD44159.1; 348 aa, + strand): WbbC. predicted role: biosynthetic, additional; domains Glycos_transf_1
wbbD (AAC27537.1; 275 aa, + strand): WbbD. predicted role: biosynthetic, additional; domains Glycos_transf_2
manC (AAC27538.1; 474 aa, + strand): ManC. predicted role: biosynthetic, additional; domains MannoseP_isomer; EC 2.7.7.13
manB (AAC27539.1; 453 aa, + strand): ManB. EC 5.4.2.8
gnd (AAC27540.1; 125 aa, + strand): Gnd. predicted role: biosynthetic, additional; EC 1.1.1.44

References: PMID 7677991, PMID 7559340, PMID 8971705, PMID 9004408, PMID 9620955, PMID 10517601